CDP-1-18:1(9Z)-2-16:0-glycerol (cpd29078) in ModelSEED biochemistry

formula C46H81N3O15P2, charge -2, mass 978.104

Synonyms: CDP-1-oleoyl-2-palmitoyl-glycerol

Formed in:
- CTP + H+ + 1-(9Z-octadecenoyl)-2-hexadecanoyl-sn-glycero-3-phosphate <=> PPi + CDP-1-18:1(9Z)-2-16:0-glycerol (rxn27745, EC 2.7.7.41)
Consumed in:
- Glycerol-3-phosphate + CDP-1-18:1(9Z)-2-16:0-glycerol <=> CMP + H+ + phosphatidylglycerophosphate (1-18:1(9Z), 2-16:1) (rxn28070, EC 2.7.8.5)